RGCC (chromosome 13 open reading frame 15)
Signalling relations curated in SPIKE. Organism: Homo sapiens.

Upstream: TP53 activates (+) RGCC by transcription regulation. Automated transfer [Riley 2008, PMID 18431400]